2,6-dihydroxyanthraquinone
Homo sapiens, Comparative Toxicogenomics Database, MeSH C034889

2,6-dihydroxyanthraquinone results in increased expression of mRNA:
- CYP1A1, CYP1B1 (PMID 11502733)

2,6-dihydroxyanthraquinone binds to protein:
- ALB (PMID 16404478)

Interactions in context:
- 2,6-dihydroxyanthraquinone inhibits the reaction [Tetrachlorodibenzodioxin results in increased activity of AHR protein] (PMID 19269596)
- UGT1A1 protein results in increased glucuronidation of 2,6-dihydroxyanthraquinone (PMID 12756209, 14557274)
- UGT1A10 protein results in increased glucuronidation of 2,6-dihydroxyanthraquinone (PMID 14557274)
- UGT1A7 protein results in increased glucuronidation of 2,6-dihydroxyanthraquinone (PMID 14557274)
- UGT1A8 protein results in increased glucuronidation of 2,6-dihydroxyanthraquinone (PMID 14557274)
- UGT1A9 protein results in increased glucuronidation of 2,6-dihydroxyanthraquinone (PMID 14557274)
- UGT2B15 protein results in increased metabolism of 2,6-dihydroxyanthraquinone (PMID 7835232)
